GMP biosynthesis in Rhizobium leguminosarum bv. trifolii (strain WSM2304)

Class: Purine metabolism

Sub-pathway: GMP from XMP (L-Gln route)
Step 1 of 1: GMP synthase [glutamine-hydrolyzing], gene guaA (Rleg2_4308), UniProt B5ZYE9, EC 6.3.5.2
  XMP + L-glutamine + ATP + H2O = GMP + L-glutamate + AMP + diphosphate + 2 H(+) [RHEA:11680]
  Function: Catalyzes the synthesis of GMP from XMP.
  Evidence for the pathway: by sequence model
